Regulator: IQGAP1
Type: protein
Organism: Homo sapiens
Identifier: P46940
Protein name: Ras GTPase-activating-like protein IQGAP1

Targets:
1. IQGAP1 down-regulates the activity of CDC42 by binding. PMID 15695813
2. IQGAP1 down-regulates the activity of RAC1 by binding. PMID 15695813